Reaction: H(+) + (1R,4S)-1-hydroxylimonen-2-one + O2 + NADPH = NADP(+) + (4S,7S)-7-hydroxy-4-isopropenyl-7-methyloxepan-2-one + H2O
Mass and charge balanced.
Compounds:
- H(+) (MNXM1; mnx:PROTON), H, charge 1, SMILES [H+]
- (1R,4S)-1-hydroxylimonen-2-one (MNXM734443; chebi:50245), C10H16O2, charge 0, SMILES C=C(C)[C@H]1CC[C@@](C)(O)C(=O)C1
- O2 (MNXM735438; chebi:15379), O2, charge 0, SMILES O=O
- NADPH (MNXM738702; chebi:57783), C21H26N7O17P3, charge -4, SMILES NC(=O)C1=CN([C@@H]2O[C@H](COP(=O)([O-])OP(=O)([O-])OC[C@H]3O[C@@H](N4C=NC5=C4N=CN=C5N)[C@H](OP(=O)([O-])[O-])[C@@H]3O)[C@@H](O)[C@H]2O)C=CC1
- NADP(+) (MNXM5; chebi:58349), C21H25N7O17P3, charge -3, SMILES NC(=O)C1=CC=C[N+]([C@@H]2O[C@H](COP(=O)([O-])OP(=O)([O-])OC[C@H]3O[C@@H](N4C=NC5=C4N=CN=C5N)[C@H](OP(=O)([O-])[O-])[C@@H]3O)[C@@H](O)[C@H]2O)=C1
- (4S,7S)-7-hydroxy-4-isopropenyl-7-methyloxepan-2-one (MNXM6520; chebi:138596), C10H16O3, charge 0, SMILES C=C(C)[C@H]1CC[C@@](C)(O)OC(=O)C1
- H2O (WATER; mnx:WATER), H2O, charge 0, SMILES [H]O[H]

The same reaction in each source database:
- KEGG: (1R,4S)-1-Hydroxy-2-oxolimonene + NADPH + Oxygen + H+ <=> (4S)-7-Hydroxy-4-isopropenyl-7-methyl-2-oxo-oxepanone + NADP+ + H2O
- MetaCyc: (1R,4S)-1-hydroxymenth-8-en-2-one + NADPH + H+ + dioxygen => (4S)-7-hydroxy-4-isoprenyl-7-methyl-2-oxo-oxepanone + NADP+ + H2O
- Rhea: (1R,4S)-1-hydroxylimonen-2-one + NADPH + O2 + H(+) = (4S,7S)-7-hydroxy-4-isopropenyl-7-methyloxepan-2-one + NADP(+) + H2O
- ModelSEED: NADPH + O2 + H+ + (1R,4S)-1-Hydroxy-2-oxolimonene = H2O + NADP + (4S)-7-Hydroxy-4-isopropenyl-7-methyl-2-oxo-oxepanone

Names: (1R,4S)-1-hydroxymenth-8-en-2-one,NADPH:oxygen oxidoreductase; R09390; monocyclic monoterpene ketone monooxygenase
EC numbers: 1.14.13.105 (monocyclic monoterpene ketone monooxygenase)
Source identifiers: KEGG R09390, MetaCyc RXN-9416, Rhea 53412, ModelSEED rxn16227
MetaNetX MNXR112818
